A biochemical reaction

[Equation]
L-Arabinono-1,4-lactone + H2O <=> L-Arabinonate

[Compounds]
* H2O (C00001, H2O)
* L-Arabinonate (C00545, C5H10O6)
* L-Arabinono-1,4-lactone (C01114, C5H8O5)

[Substrate-product pairs]
* L-Arabinonate / L-Arabinono-1,4-lactone (RC00537)

[Pathways]
* Ascorbate and aldarate metabolism (map00053)
* Metabolic pathways (map01100)

This reaction is L-arabinono-1,4-lactone lactonohydrolase.
KEGG reaction R02526

[Enzymes]
* L-arabinonolactonase (EC 3.1.1.15)

[Orthologs]
* L-arabinonolactonase (araB, K13874)
* D-xylono/L-arabinono-1,4-lactonase (xacC, K24443)

[Cross-references]
* RHEA: 16220
